Reaction: (2S)-3-sulfolactaldehyde:NAD+ oxidoreductase
KEGG reaction R11677

Equation
(2S)-3-Sulfolactaldehyde + NAD+ + H2O <=> (S)-3-Sulfolactate + NADH + H+

Compounds
- H2O (C00001, H2O)
- NAD+ (C00003, C21H28N7O14P2)
- NADH (C00004, C21H29N7O14P2)
- H+ (C00080, H)
- (S)-3-Sulfolactate (C11499, C3H6O6S)
- (2S)-3-Sulfolactaldehyde (C21181, C3H6O5S)

Substrate-product pairs
- (S)-3-Sulfolactate / (2S)-3-Sulfolactaldehyde (RC00242)

Pathways
- Sulfoquinovose metabolism (map00566)
- Metabolic pathways (map01100)

Enzymes
- 3-sulfolactaldehyde dehydrogenase (EC 1.2.1.97)

Orthologs
- 3-sulfolactaldehyde dehydrogenase (K28635)

Cross-references
- RHEA: 47935
